Reaction: UTP + NH4(+) = CTP + H(+) + H2O
Mass and charge balanced.
Compounds:
- UTP (MNXM1101474; chebi:46398), C9H11N2O15P3, charge -4, SMILES O=C1C=CN([C@@H]2O[C@H](COP(=O)([O-])OP(=O)([O-])OP(=O)([O-])[O-])[C@@H](O)[C@H]2O)C(=O)N1
- NH4(+) (MNXM729302; chebi:28938), H4N, charge 1, SMILES [H][N+]([H])([H])[H]
- CTP (MNXM1103718; chebi:37563), C9H12N3O14P3, charge -4, SMILES NC1=NC(=O)N([C@@H]2O[C@H](COP(=O)([O-])OP(=O)([O-])OP(=O)([O-])[O-])[C@@H](O)[C@H]2O)C=C1
- H(+) (MNXM1; mnx:PROTON), H, charge 1, SMILES [H+]
- H2O (WATER; mnx:WATER), H2O, charge 0, SMILES [H]O[H]

The same reaction in each source database:
- BiGG: Ammonium + UTP C9H11N2O15P3 = CTP C9H12N3O14P3 + H+ + H2O H2O
- BiGG: UTP C9H11N2O15P3 + Ammonia = CTP C9H12N3O14P3 + H2O H2O
- MetaCyc: H+ + CTP + H2O => UTP + ammonium
- Rhea: CTP + H2O + H(+) = UTP + NH4(+)
- ModelSEED: H2O + CTP + H+ = NH3 + UTP
- VMH: h + Water + CTP => Ammonium + UTP

Names: DCTP deaminase; CTP aminohydrolase; R00568; dCTPdeaminase; DCTPD2; dCTP deaminase
EC numbers: 3.5.4.13 (dCTP deaminase)
Source identifiers: BiGG DCTPD2, BiGG DCTPD2_1, MetaCyc RXN-14118, Rhea 30335, ModelSEED rxn00407, ModelSEED rxn30308, VMH DCTPD2
MetaNetX MNXR190283
